Possible pathways to androgen independence and the involvement of ANG
Angiogenin as a molecular target for the treatment of prostate cancer. Shuping Li, et al. Curr Cancer Ther Rev. ;7(2):83-90. PMC3131147, F2

Possible pathways to androgen independence and the involvement of ANG. Left panel, androgen-independent but AR-dependent pathways. (a) In the hypersensitive pathway, more AR is produced, or AR has enhanced sensitivity, or more testosterone is converted to the more potent DHT. (b) In the promiscuous pathway, the specificity of AR is broadened so that it can be activated by non-androgen molecules. (c) In the outlaw pathway, receptor tyrosine kinases (RTK) are activated and AR is phosphorylated by AKT or MAPK, producing a ligand-independent AR activation. Right panel, (d) Bypass pathway and the proposed role of ANG. IGF and other growth factors, or PTEN deficiency activate PI3K-AKT-mTOR pathway to enhance ribosomal protein production but it is unclear how rRNA is proportionally increased. ANG is known to be constitutively translocated to the nucleus of androgen-independent prostate cancer cells where it enhances rRNA transcription. Recent work has shown that upregulation of ANG and constitutive nuclear translocation in prostate cancer cells, especially in androgen-independent cells, result in an adequate supply of rRNA that is normally controlled by androgen-AR axis, thus enabling the cells to grow in the absence of androgens and AR.

Text mining of the figure suggests these Homo sapiens genes: MTOR, AR, EIF4E
